Pathway figure: An Overview of CD133 as a Functional Unit of Prognosis and Treatment Resistance in Glioblastoma
Paper: An Overview of CD133 as a Functional Unit of Prognosis and Treatment Resistance in Glioblastoma. Thomas Joyce, et al. Curr Oncol. 2023 Sep;30(9):8278-8293. PMC10528301, F3
Text mining of the figure suggests these Homo sapiens genes: CDC37, CCND1, TSC1, MDM2, TSC2, EIF4EBP1, EIF4E, RAF1, SFN, BCL2, NOS3, PTGS2

Caption: Alternative promoters (tissue specific) and the downstream effects of CD133 activation on the Akt pathway with implications for pluripotency, tumorigenesis, cell cycle effects, apoptosis and cell survival, protein synthesis, and angiogenesis based on IPA molecule activity prediction ((QIAGEN Inc., https://www.qiagenbioinformatics.com/products/ingenuitypathway-analysis) accessed on 24 July 2023) [].
